ETV7 (ETS variant transcription factor 7)
Homo sapiens, CollecTRI2

Regulator class: DNA-binding transcription factor
Content: signed links from curated resources and from text mining of abstracts (ExTRI2); counts in brackets are statements of an increase or a decrease

Activated targets (10):
- CYP24A1 (cytochrome P450 family 24 subfamily A member 1): GEREDB; PMID 19097033
- ETV6 (ETS variant transcription factor 6): ExTRI2, TRRUST; PMID 22615925
- IFIT3 (interferon induced protein with tetratricopeptide repeats 3): ExTRI2 (3 up, 0 down); PMID 38200280
- MMP9 (matrix metallopeptidase 9): GEREDB; PMID 16722933, 11556732
- MTOR (mechanistic target of rapamycin kinase): ExTRI2 (2 up, 0 down); PMID 20864032, 18160036
- PIM3 (Pim-3 proto-oncogene, serine/threonine kinase): GEREDB; PMID 19154409
- PLSCR4 (phospholipid scramblase 4): ExTRI2; PMID 22505622
- SMG1 (SMG1 nonsense mediated mRNA decay associated PI3K related kinase): ExTRI2 (2 up, 0 down); PMID 20864032, 18160036
- TFEC (transcription factor EC): GEREDB; PMID 9973413
- TRRAP (transformation/transcription domain associated protein): ExTRI2; PMID 18160036

Repressed targets (7):
- SERPINE1 (serpin family E member 1): ExTRI2 (0 up, 6 down); PMID 31827722, 26335051, 30253797
- TNFRSF1A (TNF receptor superfamily member 1A): ExTRI2 (0 up, 5 down); PMID 37041130
- ADAMTS18 (ADAM metallopeptidase with thrombospondin type 1 motif 18): ExTRI2; PMID 19249006
- SNAI1 (snail family transcriptional repressor 1): ExTRI2; PMID 30253797
- BMP6 (bone morphogenetic protein 6): ExTRI2, GEREDB (0 up, 2 down); PMID 11108721
- DNAJC15 (DnaJ heat shock protein family (Hsp40) member C15): ExTRI2 (0 up, 3 down); PMID 30025229
- RARA (retinoic acid receptor alpha): ExTRI2, GEREDB (0 up, 2 down); PMID 11108721

Targets with no sign in the literature, given a positive sign by the database's default rules (10):
- ATM (ATM serine/threonine kinase): ExTRI2; PMID 18160036
- ETS1 (ETS proto-oncogene 1, transcription factor): TRRUST; PMID 22615925
- ETS2 (ETS proto-oncogene 2, transcription factor): TRRUST; PMID 22615925
- HLA-C (major histocompatibility complex, class I, C): ExTRI2; PMID 11108721
- MGAT5 (alpha-1,6-mannosylglycoprotein 6-beta-N-acetylglucosaminyltransferase): GEREDB; PMID 8900148
- MMP1 (matrix metallopeptidase 1): GEREDB; PMID 11556732
- MMP2 (matrix metallopeptidase 2): GEREDB; PMID 16722933
- MMP3 (matrix metallopeptidase 3): GEREDB; PMID 11556732
- PRL (prolactin): GEREDB; PMID 12200232
- RNU1-1 (RNA, U1 small nuclear 1): NTNU Curated; PMID 2211668
